3,5-Dimethoxy-1,6-dihydroxyxanthone
KEGG compound C10060

Properties:
  Formula: C15H12O6
  Exact mass: 288.0634
  Mol weight: 288.25

Classification:
  Lipids > PK  Polyketides > PK13 Aromatic polyketides > PK1306 Dibenzofurans, griseofulvins, dibenzopyrans and xanthones
  Phytochemical compounds > Polyketides > Pyrones > Xanthenes

Cross-references:
  CAS: 41357-83-9
  PubChem: 12246
  KNApSAcK: C00002948
  NIKKAJI: J445.259C
